(2R)-3-{[1-(5,6-dihydropyridin-2-yl)-2-hydroxy-2-{3-[(1E)-prop-1-en-1-yl]oxiran-2-yl}ethyl]sulfanyl}-2-acetamidopropanoate (cpd33996) in ModelSEED biochemistry

formula C17H23N2O5S, charge -1, mass 367.439; SMILES C/C=C/C1OC1C(O)C(SC[C@H](NC(C)=O)C(=O)[O-])C1=NCCC=C1; InChIKey WBBKWDKUHBJMHH-IFDKKLSGSA-M

MetaCyc CPD-19925

Formed in:
- Acetylcysteine + 2-(3-{3-[(1E)-prop-1-en-1-yl]oxiran-2-yl}oxiran-2-yl)-5,6-dihydropyridine <=> (2R)-3-{[1-(5,6-dihydropyridin-2-yl)-2-hydroxy-2-{3-[(1E)-prop-1-en-1-yl]oxiran-2-yl}ethyl]sulfanyl}-2-acetamidopropanoate (rxn44474)
Consumed in:
- H+ + (2R)-3-{[1-(5,6-dihydropyridin-2-yl)-2-hydroxy-2-{3-[(1E)-prop-1-en-1-yl]oxiran-2-yl}ethyl]sulfanyl}-2-acetamidopropanoate <=> N-[(3R)-6-(5,6-dihydropyridin-2-yl)-7-hydroxy-8-[(2E)-1-hydroxybut-2-en-1-yl]-2-oxo-1,5-oxathiocan-3-yl]acetamide (rxn46466)